Pathway figure: LC-PUFA biosynthesis pathway {adapted from Refs
Paper: DNA Methylation Perturbations in Genes Involved in Polyunsaturated Fatty Acid Biosynthesis Associated with Depression and Suicide Risk. Fatemeh Haghighi, et al. Front Neurol. 2015;6:92. PMC4412056, F1
Candidate Homo sapiens genes, from OCR of the figure and alias matching: FADS2, FADS1, ELOVL5, ELOVL2

Caption: LC-PUFA biosynthesis pathway {adapted from Refs. (, )}. PUFA species and biosynthetic genes included in these analyses are indicated in bold.
